Fndc3a: innate immunity interactions
Curated in InnateDB. Organism: Mus musculus.

Fndc3a interacts with Cebpd (physical association; Fndc3a dna). chromatin immunoprecipitation array, macrophage, bone marrow, PMID 19270711